# Glycerolipids

SwissLipids category SLM:000117142.
Abbreviation: GL
Parent class: Lipid
ChEBI: CHEBI:35741
Subclasses: Monoradylglycerols; Diradylglycerols; Triradylglycerols
Lipid structures in the class: 3